MNXR194489: reaction in the MetaNetX namespace

Reaction: a (9Z,12Z)-octadecadienoyl-containing triacyl-sn-glycerol + an N-(36-hydroxyhexatriacontenoyl)-sphing-4-enine = an N-(36-(9Z,12Z-octadecadienoyloxy)-hexatriacontenoyl)-sphing-4-enine + a diacylglycerol
Not balanced or not checked.
Compounds:
- a (9Z,12Z)-octadecadienoyl-containing triacyl-sn-glycerol (MNXM1089575; chebi:144774), C6H5O6*3, charge 0, SMILES [*]C(=O)OCC(COC([*])=O)OC([*])=O
- an N-(36-hydroxyhexatriacontenoyl)-sphing-4-enine (MNXM1133376; chebi:157648), C20H39NO4*, charge 0, SMILES CCCCCCCCCCCCC/C=C/[C@@H](O)[C@H](CO)NC(=O)[*]CO
- an N-(36-(9Z,12Z-octadecadienoyloxy)-hexatriacontenoyl)-sphing-4-enine (MNXM1133382; chebi:157659), C37H67NO5*, charge 0, SMILES CCCCC/C=C\C/C=C\CCCCCCCC(=O)OC[*]C(=O)N[C@@H](CO)[C@H](O)/C=C/CCCCCCCCCCCC
- a diacylglycerol (MNXM738567; chebi:18035), C3H5O3*3, charge 0, SMILES [*]OCC(CO[*])O[*]

The same reaction in each source database:
- Rhea 65680: an N-(36-hydroxyhexatriacontenoyl)-sphing-4-enine + a (9Z,12Z)-octadecadienoyl-containing triacyl-sn-glycerol = an N-(36-(9Z,12Z-octadecadienoyloxy)-hexatriacontenoyl)-sphing-4-enine + a diacylglycerol
